Pathway: L-tryptophan biosynthesis
Organism: Vibrio metschnikovii

Class: Amino-acid biosynthesis

Sub-pathway: L-tryptophan from chorismate
Step 5 of 5: Tryptophan synthase alpha chain, gene trpA, UniProt Q9RCE7, EC 4.2.1.20
  (1S,2R)-1-C-(indol-3-yl)glycerol 3-phosphate + L-serine = D-glyceraldehyde 3-phosphate + L-tryptophan + H2O [RHEA:10532]
  Function: The alpha subunit is responsible for the aldol cleavage of indoleglycerol phosphate to indole and glyceraldehyde 3-phosphate.
  Evidence for the pathway: by sequence model
Step 5 of 5: Tryptophan synthase beta chain, gene trpB, UniProt Q9RCE8, EC 4.2.1.20
  (1S,2R)-1-C-(indol-3-yl)glycerol 3-phosphate + L-serine = D-glyceraldehyde 3-phosphate + L-tryptophan + H2O [RHEA:10532]
  Cofactors: pyridoxal 5'-phosphate
  Function: The beta subunit is responsible for the synthesis of L-tryptophan from indole and L-serine.
  Evidence for the pathway: by sequence model
